Chromosome Breakage
Organism: Homo sapiens
Source: DisGeNet, disease

Members (9):
1. BRCA1, CAT, CD40LG, DDX11, GSTM1, H2AX, IL4, MYC, NFE2L2